3-(4-hydroxyphenyl)pyruvate biosynthesis

Source: MetaCyc pathway diagram

Identifier: PWY-5886

Processes:
1. tyr + 2-oxoglutarate <=> glu + 4-hydroxyphenylpyruvate
   catalysed by: tyrosine aminotransferase (inhibited by (R)-3- (3,4-dihydroxyphenyl)lactate, α-aminooxy-β-phenylpropanoate, carboxymethoxylamine); tyrosine aminotransferase; PhhC; AroJ (inhibited by glu); TyrB (needs or is activated by PLP) (inhibited by 3-methyl-2-oxobutanoate, tyr, leu); AspC; AtrD; tryptophan aminotransferase [cytoplasm]; TAT; aromatic amino acid aminotransferase I
